N-(4-chloro-2-((1,3-dioxo-1,3-dihydro-2H-isoindol-2-yl)methyl)phenyl)-2-hydroxybenzamide
Mus musculus, Comparative Toxicogenomics Database, MeSH C481448

Interactions in context:
- 6-methyl-2-(phenylethynyl)pyridine inhibits the reaction [N-(4-chloro-2-((1,3-dioxo-1,3-dihydro-2H-isoindol-2-yl)methyl)phenyl)-2-hydroxybenzamide promotes the reaction [3,5-dihydroxyphenylglycine results in increased phosphorylation of CREB1 protein]] (PMID 16600209)
- N-(4-chloro-2-((1,3-dioxo-1,3-dihydro-2H-isoindol-2-yl)methyl)phenyl)-2-hydroxybenzamide promotes the reaction [3,5-dihydroxyphenylglycine results in increased phosphorylation of CREB1 protein] (PMID 16600209)
- 6-methyl-2-(phenylethynyl)pyridine inhibits the reaction [N-(4-chloro-2-((1,3-dioxo-1,3-dihydro-2H-isoindol-2-yl)methyl)phenyl)-2-hydroxybenzamide promotes the reaction [3,5-dihydroxyphenylglycine results in increased phosphorylation of MAPK1 protein]] (PMID 16600209)
- N-(4-chloro-2-((1,3-dioxo-1,3-dihydro-2H-isoindol-2-yl)methyl)phenyl)-2-hydroxybenzamide promotes the reaction [3,5-dihydroxyphenylglycine results in increased phosphorylation of MAPK1 protein] (PMID 16600209)
- 6-methyl-2-(phenylethynyl)pyridine inhibits the reaction [N-(4-chloro-2-((1,3-dioxo-1,3-dihydro-2H-isoindol-2-yl)methyl)phenyl)-2-hydroxybenzamide promotes the reaction [3,5-dihydroxyphenylglycine results in increased phosphorylation of MAPK3 protein]] (PMID 16600209)
- N-(4-chloro-2-((1,3-dioxo-1,3-dihydro-2H-isoindol-2-yl)methyl)phenyl)-2-hydroxybenzamide promotes the reaction [3,5-dihydroxyphenylglycine results in increased phosphorylation of MAPK3 protein] (PMID 16600209)
